Organism: Schizosaccharomyces pombe
Source: Gene Ontology annotations (PomBase)

Targets (1):
- pht1 (SPBC11B10.10c), histone H2A.Z-like protein Pht1: target of ATP-dependent H2AZ histone chaperone activity, experiment, PMID 19915592

Protein: swr1
Regulator gene: SPAC11E3.01c, Swr1 complex histone chaperone module subunit, SNF2 family ATP-dependent chromatin remodeller Swr1
